The Calix[4]Pyrrole Derivative Facilitator (CPDF) Family (TC 2.B.73)

Transporter Classification Database family. Class 2: Electrochemical Potential-driven Transporters; subclass 2.B: Nonribosomally synthesized porters.

The Calix[4]Pyrrole Derivative Facilitator (CPDF) Family Calix[4]pyrrole derivatives function in the sensing of creatinine and the facilitated transmembrane transport of anions and amino acids (Escobar et al. 2023). Calix[4]pyrrole receptors provide model systems for the quantification of anion-pi interactions and the hydrophobic effect. Calix[4]pyrrole scaffolds have been applied to the development of molecular sensors, ionophores, transmembrane carriers, supramolecular protecting groups and molecular containers modulating chemical reactivity (Escobar et al. 2023).